A KEGG ortholog group

Diseases
- Dilated cardiomyopathy (H00294)

Functional classification
- KEGG Orthology (KO) > Brite Hierarchies > Protein families: signaling and cellular processes > Cytoskeleton proteins
- Cytoskeleton proteins > Eukaryotic cytoskeleton proteins > Actin filaments / Microfilaments > Actin-binding proteins > Gelsolin / villin

This ortholog is flightless I actin remodeling protein.
KEGG ortholog K27496
Symbol: FLII

Genes in model organisms
- Homo sapiens (human): FLII
- Mus musculus (house mouse): Flii
- Drosophila melanogaster (fruit fly): fliI
- Caenorhabditis elegans (nematode): fli-1
- Rattus norvegicus (rat): Flii
- Danio rerio (zebrafish): flii

References
- Campbell HD et al. Genomic structure, evolution, and expression of human FLII, a gelsolin and leucine-rich-repeat family member: overlap with LLGL. Genomics 42:46-54 (1997) PMID:9177775
